Ceruletide
Rattus norvegicus, Comparative Toxicogenomics Database, MeSH D002108

Ceruletide results in increased expression of protein:
- Akr1b1, Cct2, Glud1, Hnrnph1, Hyou1, Pdia4, Prdx2, Ruvbl1, Tpi1 (PMID 18024178)
- Cgas, Nlrp3, Sting1 (PMID 38462915)
- Il1b, Ptgs2 (PMID 14751415)
- Ern1 (PMID 26873426)
- Pthlh (PMID 22280800)
- Tnf (PMID 10773043)

Ceruletide results in increased expression of mRNA:
- Cebpa, Cebpb, Ern1, Il1b (PMID 26873426)
- Col1a1, Il6, Pthlh (PMID 22280800)
- Dusp1, Dusp10, Dusp6 (PMID 11027531)
- Mir216a, Mir216b, Mir217 (PMID 27521901)
- Ptgs2 (PMID 14751415)
- Tnf (PMID 17517186)

Ceruletide results in decreased expression of protein:
- Ahcy, Hspa5, Hspa8, Vcp (PMID 18024178)
- Sod1 (PMID 38462915)

Ceruletide results in increased secretion of protein:
- Il1b, Il6, Tnf (PMID 26873426)
- Il18 (PMID 38462915)

Ceruletide results in increased cleavage of protein:
- Casp1 (PMID 38462915)
- Ripk1 (PMID 16339139)

Ceruletide results in increased degradation of protein:
- Nfkbia (PMID 17941083)
- Xiap (PMID 16339139)

Ceruletide results in decreased expression of protein modified form:
- Alb (PMID 17169977)

Ceruletide results in increased activity of protein:
- Crp (PMID 38462915)

Ceruletide affects the localization of protein:
- Ctsb (PMID 17941083)

Ceruletide results in increased expression of mRNA alternative form:
- Xbp1 (PMID 26873426)

Ceruletide results in increased expression of protein alternative form:
- Xbp1 (PMID 26873426)

Interactions in context:
- Acetylcysteine inhibits the reaction [Ceruletide results in increased cleavage of CASP1 protein] (PMID 38462915)
- Acetylcysteine promotes the reaction [saikosaponin D inhibits the reaction [Ceruletide results in increased cleavage of CASP1 protein]] (PMID 38462915)
- saikosaponin D inhibits the reaction [Ceruletide results in increased cleavage of CASP1 protein] (PMID 38462915)
- Ceruletide results in increased cleavage of and results in increased activity of CASP3 protein (PMID 16339139)
- [Glycodeoxycholic Acid co-treated with Ceruletide] results in decreased activity of CASP3 protein (PMID 18832452)
- Ceruletide results in increased cleavage of and results in increased activity of CASP8 protein (PMID 16339139)
- Ceruletide results in increased cleavage of and results in increased activity of CASP9 protein (PMID 16339139)
- [Dietary Fats co-treated with Ceruletide] results in increased expression of CEBPA protein (PMID 26873426)
- Dietary Fats promotes the reaction [Ceruletide results in increased expression of CEBPA mRNA] (PMID 26873426)
- Quercetin inhibits the reaction [Ceruletide results in increased expression of CEBPA mRNA] (PMID 26873426)
- Quercetin inhibits the reaction [[Dietary Fats co-treated with Ceruletide] results in increased expression of CEBPA protein] (PMID 26873426)
- [Dietary Fats co-treated with Ceruletide] results in increased expression of CEBPB protein (PMID 26873426)
- Dietary Fats promotes the reaction [Ceruletide results in increased expression of CEBPB mRNA] (PMID 26873426)
- Quercetin inhibits the reaction [Ceruletide results in increased expression of CEBPB mRNA] (PMID 26873426)
- Quercetin inhibits the reaction [[Dietary Fats co-treated with Ceruletide] results in increased expression of CEBPB protein] (PMID 26873426)
- Acetylcysteine inhibits the reaction [Ceruletide results in increased expression of CGAS protein] (PMID 38462915)
- Acetylcysteine promotes the reaction [saikosaponin D inhibits the reaction [Ceruletide results in increased expression of CGAS protein]] (PMID 38462915)
- saikosaponin D inhibits the reaction [Ceruletide results in increased expression of CGAS protein] (PMID 38462915)
- PTHLH protein inhibits the reaction [Ceruletide results in increased expression of COL1A1 mRNA] (PMID 22280800)
- saikosaponin D inhibits the reaction [Ceruletide results in increased activity of CRP protein] (PMID 38462915)
- sodium arsenite inhibits the reaction [Ceruletide affects the localization of CTSB protein] (PMID 17941083)
- Dietary Fats promotes the reaction [Ceruletide results in increased expression of ERN1 mRNA] (PMID 26873426)
- Dietary Fats promotes the reaction [Ceruletide results in increased expression of ERN1 protein] (PMID 26873426)
- Quercetin inhibits the reaction [Ceruletide results in increased expression of ERN1 mRNA] (PMID 26873426)
- Quercetin inhibits the reaction [Ceruletide results in increased expression of ERN1 protein] (PMID 26873426)
- [Resveratrol co-treated with Ceruletide] results in increased expression of IL10 protein (PMID 24234420)
- saikosaponin D inhibits the reaction [Ceruletide results in increased secretion of IL18 protein] (PMID 38462915)
- Dietary Fats promotes the reaction [Ceruletide results in increased expression of IL1B mRNA] (PMID 26873426)
- Dietary Fats promotes the reaction [Ceruletide results in increased secretion of IL1B protein] (PMID 26873426)
- Quercetin inhibits the reaction [Ceruletide results in increased expression of IL1B mRNA] (PMID 26873426)
- Quercetin inhibits the reaction [Dietary Fats promotes the reaction [Ceruletide results in increased expression of IL1B mRNA]] (PMID 26873426)
- Resveratrol inhibits the reaction [Ceruletide results in increased expression of IL1B protein] (PMID 24234420)
- saikosaponin D inhibits the reaction [Ceruletide results in increased secretion of IL1B protein] (PMID 38462915)
- Dietary Fats promotes the reaction [Ceruletide results in increased expression of IL6 mRNA] (PMID 26873426)
- Dietary Fats promotes the reaction [Ceruletide results in increased secretion of IL6 protein] (PMID 26873426)
- PTHLH protein inhibits the reaction [Ceruletide results in increased expression of IL6 mRNA] (PMID 22280800)
- Quercetin inhibits the reaction [Ceruletide results in increased expression of IL6 mRNA] (PMID 26873426)
- Quercetin inhibits the reaction [Dietary Fats promotes the reaction [Ceruletide results in increased expression of IL6 mRNA]] (PMID 26873426)
- sodium arsenite inhibits the reaction [Ceruletide results in increased degradation of NFKBIA protein] (PMID 17941083)
- Acetylcysteine inhibits the reaction [Ceruletide results in increased expression of NLRP3 protein] (PMID 38462915)
- Acetylcysteine promotes the reaction [saikosaponin D inhibits the reaction [Ceruletide results in increased expression of NLRP3 protein]] (PMID 38462915)
- saikosaponin D inhibits the reaction [Ceruletide results in increased expression of NLRP3 protein] (PMID 38462915)
- Ethanol results in increased susceptibility to [Ceruletide results in increased expression of PTHLH mRNA] (PMID 22280800)
- PTHLH protein affects the susceptibility to Ceruletide (PMID 22280800)
- saikosaponin D inhibits the reaction [Ceruletide results in decreased expression of SOD1 protein] (PMID 38462915)
- Acetylcysteine inhibits the reaction [Ceruletide results in increased expression of STING1 protein] (PMID 38462915)
- Acetylcysteine promotes the reaction [saikosaponin D inhibits the reaction [Ceruletide results in increased expression of STING1 protein]] (PMID 38462915)
- saikosaponin D inhibits the reaction [Ceruletide results in increased expression of STING1 protein] (PMID 38462915)
- 2-acetoxy-5-(2-4-(trifluoromethyl)phenethylamino)benzoic acid inhibits the reaction [[Ceruletide co-treated with Lipopolysaccharides] results in increased expression of TNF mRNA] (PMID 22575522)
- Arsenic Trioxide inhibits the reaction [Ceruletide results in increased expression of TNF mRNA] (PMID 17517186)
- [Ceruletide co-treated with Lipopolysaccharides] results in increased expression of TNF mRNA (PMID 22575522)
- Dietary Fats promotes the reaction [Ceruletide results in increased expression of TNF mRNA] (PMID 26873426)
- Dietary Fats promotes the reaction [Ceruletide results in increased secretion of TNF protein] (PMID 26873426)
- Pentoxifylline inhibits the reaction [Ceruletide results in increased expression of TNF protein] (PMID 10773043)
- Quercetin inhibits the reaction [Ceruletide results in increased expression of TNF mRNA] (PMID 26873426)
- Quercetin inhibits the reaction [Dietary Fats promotes the reaction [Ceruletide results in increased expression of TNF mRNA]] (PMID 26873426)
- Dietary Fats promotes the reaction [Ceruletide results in increased expression of XBP1 mRNA alternative form] (PMID 26873426)
- Dietary Fats promotes the reaction [Ceruletide results in increased expression of XBP1 protein alternative form] (PMID 26873426)
- Quercetin inhibits the reaction [Ceruletide results in increased expression of XBP1 mRNA alternative form] (PMID 26873426)
- Quercetin inhibits the reaction [Ceruletide results in increased expression of XBP1 protein alternative form] (PMID 26873426)

Effects on cell and tissue processes:
- Ceruletide results in increased amylase activity, in Serum (PMID 27521901)
- Ceruletide results in increased amylase activity, in Pancreas, Cell Line, Tumor (PMID 38462915)
- saikosaponin D inhibits the reaction [Ceruletide results in increased amylase activity], in Pancreas, Cell Line, Tumor (PMID 38462915)
- [Glycodeoxycholic Acid co-treated with Ceruletide] results in increased apoptotic DNA fragmentation, in Pancreas (PMID 18832452)
- [Glycodeoxycholic Acid co-treated with Ceruletide] results in increased apoptotic process, in Pancreas (PMID 18832452)
- Ceruletide results in increased cell death, in Pancreas, Acinar Cells (PMID 27521901)
- Ceruletide results in decreased glutathione peroxidase activity, in Pancreas (PMID 24234420)
- Resveratrol inhibits the reaction [Ceruletide results in decreased glutathione peroxidase activity], in Pancreas (PMID 24234420)
- Ceruletide results in increased lipase activity, in Serum (PMID 27521901)
- Ceruletide results in increased lipase activity, in Pancreas, Cell Line, Tumor (PMID 38462915)
- saikosaponin D inhibits the reaction [Ceruletide results in increased lipase activity], in Pancreas, Cell Line, Tumor (PMID 38462915)
- 2-acetoxy-5-(2-4-(trifluoromethyl)phenethylamino)benzoic acid inhibits the reaction [[Ceruletide co-treated with Lipopolysaccharides] results in increased lipid oxidation], in Plasma (PMID 22575522)
- 2-acetoxy-5-(2-4-(trifluoromethyl)phenethylamino)benzoic acid inhibits the reaction [[[Ceruletide co-treated with Lipopolysaccharides] results in increased lipid oxidation] which results in increased abundance of Malondialdehyde], in Plasma (PMID 22575522)
- [Ceruletide co-treated with Lipopolysaccharides] results in increased lipid oxidation, in Plasma (PMID 22575522)
- [[Ceruletide co-treated with Lipopolysaccharides] results in increased lipid oxidation] which results in increased abundance of Malondialdehyde, in Plasma (PMID 22575522)
- Ceruletide results in increased membrane lipid catabolic process, in Stomach (PMID 10573371)
- Ceruletide results in increased membrane lipid catabolic process, in Pancreas (PMID 10573371)
- Ceruletide results in increased membrane lipid catabolic process, in Intestine, Small (PMID 10573371)
- [Glycodeoxycholic Acid co-treated with Ceruletide] results in increased membrane lipid catabolic process, in Pancreas (PMID 18832452)
- Melatonin inhibits the reaction [Ceruletide results in increased membrane lipid catabolic process], in Stomach (PMID 10573371)
- Melatonin inhibits the reaction [Ceruletide results in increased membrane lipid catabolic process], in Pancreas (PMID 10573371)
- Melatonin inhibits the reaction [Ceruletide results in increased membrane lipid catabolic process], in Intestine, Small (PMID 10573371)
- Ceruletide results in increased negative regulation of ATP biosynthetic process, in Pancreas, Cell Line, Tumor (PMID 38462915)
- saikosaponin D inhibits the reaction [Ceruletide results in increased negative regulation of ATP biosynthetic process], in Pancreas, Cell Line, Tumor (PMID 38462915)
- Ceruletide results in increased negative regulation of cell population proliferation, in Pancreas, Cell Line, Tumor (PMID 38462915)
- saikosaponin D inhibits the reaction [Ceruletide results in increased negative regulation of cell population proliferation], in Pancreas, Cell Line, Tumor (PMID 38462915)
- Acetylcysteine inhibits the reaction [Ceruletide results in increased negative regulation of mitochondrial membrane potential], in Pancreas, Cell Line, Tumor (PMID 38462915)
- Ceruletide results in increased negative regulation of mitochondrial membrane potential, in Pancreas, Cell Line, Tumor (PMID 38462915)
- saikosaponin D inhibits the reaction [Ceruletide results in increased negative regulation of mitochondrial membrane potential], in Pancreas, Cell Line, Tumor (PMID 38462915)
- Ceruletide results in increased pancreatic amylase secretion, in Plasma (PMID 26873426)
- Dietary Fats promotes the reaction [Ceruletide results in increased pancreatic amylase secretion], in Pancreas (PMID 26873426)
- Quercetin inhibits the reaction [Ceruletide results in increased pancreatic amylase secretion], in Plasma (PMID 26873426)
- Quercetin inhibits the reaction [Dietary Fats promotes the reaction [Ceruletide results in increased pancreatic amylase secretion]], in Plasma (PMID 26873426)
- 2-acetoxy-5-(2-4-(trifluoromethyl)phenethylamino)benzoic acid inhibits the reaction [[Ceruletide co-treated with Lipopolysaccharides] results in increased positive regulation of cellular extravasation], in Pancreas (PMID 22575522)
- [Ceruletide co-treated with Lipopolysaccharides] results in increased positive regulation of cellular extravasation, in Pancreas (PMID 22575522)
- Ceruletide affects positive regulation of collagen biosynthetic process, in Pancreas, Pancreatic Stellate Cells, Cell Line (PMID 22280800)
- PTHLH protein affects the reaction [Ceruletide affects positive regulation of collagen biosynthetic process], in Pancreas, Pancreatic Stellate Cells, Cell Line (PMID 22280800)
- Ceruletide results in increased positive regulation of inflammatory response, in Pancreas (PMID 26873426)
- Dietary Fats promotes the reaction [Ceruletide results in increased positive regulation of inflammatory response], in Pancreas (PMID 26873426)
- Quercetin inhibits the reaction [Ceruletide results in increased positive regulation of inflammatory response], in Pancreas (PMID 26873426)
- Quercetin inhibits the reaction [Dietary Fats promotes the reaction [Ceruletide results in increased positive regulation of inflammatory response]], in Pancreas (PMID 26873426)
- Ceruletide affects positive regulation of interleukin-6 production, in Pancreas, Acinar Cells, Cell Line, Tumor (PMID 22280800)
- PTHLH protein affects the reaction [Ceruletide affects positive regulation of interleukin-6 production], in Pancreas, Acinar Cells, Cell Line, Tumor (PMID 22280800)
- Ceruletide results in increased positive regulation of lipid catabolic process, in Pancreas, Cell Line, Tumor (PMID 38462915)
- saikosaponin D inhibits the reaction [Ceruletide results in increased positive regulation of lipid catabolic process], in Pancreas, Cell Line, Tumor (PMID 38462915)
- 2-acetoxy-5-(2-4-(trifluoromethyl)phenethylamino)benzoic acid inhibits the reaction [[Ceruletide co-treated with Lipopolysaccharides] results in increased positive regulation of necrotic cell death], in Pancreas (PMID 22575522)
- [Ceruletide co-treated with Lipopolysaccharides] results in increased positive regulation of necrotic cell death, in Pancreas (PMID 22575522)
- Ceruletide affects positive regulation of NF-kappaB transcription factor activity, in Pancreas, Acinar Cells, Cells, Cultured (PMID 17941083)
- Ceruletide affects positive regulation of NF-kappaB transcription factor activity, in Pancreas (PMID 17941083)
- sodium arsenite inhibits the reaction [Ceruletide affects positive regulation of NF-kappaB transcription factor activity], in Pancreas, Acinar Cells, Cells, Cultured (PMID 17941083)
- sodium arsenite inhibits the reaction [Ceruletide affects positive regulation of NF-kappaB transcription factor activity], in Pancreas (PMID 17941083)
- Ceruletide results in increased positive regulation of NIK/NF-kappaB signaling, in Pancreas (PMID 26873426)
- [Ceruletide results in increased positive regulation of NIK/NF-kappaB signaling] which affects the localization of RELA protein, in Pancreas (PMID 26873426)
- Dietary Fats promotes the reaction [Ceruletide results in increased positive regulation of NIK/NF-kappaB signaling], in Pancreas (PMID 26873426)
- Dietary Fats promotes the reaction [[Ceruletide results in increased positive regulation of NIK/NF-kappaB signaling] which affects the localization of RELA protein], in Pancreas (PMID 26873426)
- Quercetin inhibits the reaction [Ceruletide results in increased positive regulation of NIK/NF-kappaB signaling], in Pancreas (PMID 26873426)
- Quercetin inhibits the reaction [[Ceruletide results in increased positive regulation of NIK/NF-kappaB signaling] which affects the localization of RELA protein], in Pancreas (PMID 26873426)
- Quercetin inhibits the reaction [Dietary Fats promotes the reaction [Ceruletide results in increased positive regulation of NIK/NF-kappaB signaling]], in Pancreas (PMID 26873426)
- Quercetin inhibits the reaction [Dietary Fats promotes the reaction [[Ceruletide results in increased positive regulation of NIK/NF-kappaB signaling] which affects the localization of RELA protein]], in Pancreas (PMID 26873426)
- 2-acetoxy-5-(2-4-(trifluoromethyl)phenethylamino)benzoic acid inhibits the reaction [[Ceruletide co-treated with Lipopolysaccharides] results in increased positive regulation of nitric oxide biosynthetic process], in Plasma (PMID 22575522)
- [Ceruletide co-treated with Lipopolysaccharides] results in increased positive regulation of nitric oxide biosynthetic process, in Plasma (PMID 22575522)
- 2-acetoxy-5-(2-4-(trifluoromethyl)phenethylamino)benzoic acid inhibits the reaction [[Ceruletide co-treated with Lipopolysaccharides] results in increased positive regulation of prostaglandin secretion], in Plasma (PMID 22575522)
- 2-acetoxy-5-(2-4-(trifluoromethyl)phenethylamino)benzoic acid inhibits the reaction [[[Ceruletide co-treated with Lipopolysaccharides] results in increased positive regulation of prostaglandin secretion] which results in increased secretion of Dinoprostone], in Plasma (PMID 22575522)
- [Ceruletide co-treated with Lipopolysaccharides] results in increased positive regulation of prostaglandin secretion, in Plasma (PMID 22575522)
- [[Ceruletide co-treated with Lipopolysaccharides] results in increased positive regulation of prostaglandin secretion] which results in increased secretion of Dinoprostone, in Plasma (PMID 22575522)
- Ceruletide results in increased positive regulation of pyroptosis, in Pancreas, Cell Line, Tumor (PMID 38462915)
- saikosaponin D inhibits the reaction [Ceruletide results in increased positive regulation of pyroptosis], in Pancreas, Cell Line, Tumor (PMID 38462915)
- Ceruletide results in increased positive regulation of reactive oxygen species biosynthetic process, in Pancreas, Cell Line, Tumor (PMID 38462915)
- saikosaponin D inhibits the reaction [Ceruletide results in increased positive regulation of reactive oxygen species biosynthetic process], in Pancreas, Cell Line, Tumor (PMID 38462915)
- [Dietary Fats results in increased response to organic substance] which results in increased susceptibility to Ceruletide, in Pancreas (PMID 26873426)
- [Glycodeoxycholic Acid co-treated with Ceruletide] results in increased response to oxidative stress, in Pancreas (PMID 18832452)
- Ceruletide results in increased superoxide dismutase activity, in Pancreas (PMID 24234420)
- Resveratrol promotes the reaction [Ceruletide results in increased superoxide dismutase activity], in Pancreas (PMID 24234420)
- Ceruletide results in increased trypsinogen activation, in Pancreas, Acinar Cells, Cells, Cultured (PMID 17941083)
- Ceruletide results in increased trypsinogen activation, in Pancreas (PMID 17941083)
- sodium arsenite inhibits the reaction [Ceruletide results in increased trypsinogen activation], in Pancreas, Acinar Cells, Cells, Cultured (PMID 17941083)
- sodium arsenite inhibits the reaction [Ceruletide results in increased trypsinogen activation], in Pancreas (PMID 17941083)
